Ligand modified nanoparticles increases cell uptake, alters endocytosis and elevates glioma distribution and internalization
Ligand modified nanoparticles increases cell uptake, alters endocytosis and elevates glioma distribution and internalization. Huile Gao, et al. Sci Rep. 2013;3:2534. PMC3755284, F1

(a) Elucidation of cancer targeting mechanisms of ligand-modified NPs. IL-13 peptide modification increases glioma distribution, selectively elevates internalization by glioma cells rather than macrophages and microvessels, and changes the dominant internalization pathway from macropinocytosis to receptor-mediated clathrin-dependent endocytosis. The photos and images shown were produced by Dr Huile Gao. (b) IL-13Rα2 expression in various cells including U87, Raw246.7, HUVEC (human umbilical vein endothelial cells), bEnd.3 (cell line used as brain microvessel endothelial cells), A549 (human non-small-cell lung carcinoma cell line) and C6 (rat glioma cell line). Full length original picture can be found as .

Possible Homo sapiens genes, matched automatically to the figure's text: NPS, NHS, C6, IL13RA2, GAPDH
